Organism: Psychrobacter arcticus (strain DSM 17307 / VKM B-2377 / 273-4)

Sub-pathway: isopentenyl diphosphate from 1-deoxy-D-xylulose 5-phosphate
Step 1 of 6: 1-deoxy-D-xylulose 5-phosphate reductoisomerase, gene dxr (Psyc_1531), UniProt Q4FRH9, EC 1.1.1.267
  1-deoxy-D-xylulose 5-phosphate + NADPH + H(+) => 2-C-methyl-D-erythritol 4-phosphate + NADP(+) [RHEA:13717]
  Cofactors: Mg(2+), Mn(2+)
  Function: Catalyzes the NADPH-dependent rearrangement and reduction of 1-deoxy-D-xylulose-5-phosphate (DXP) to 2-C-methyl-D-erythritol 4-phosphate (MEP).
  Evidence for the pathway: by sequence model
Step 2 of 6: 2-C-methyl-D-erythritol 4-phosphate cytidylyltransferase, gene ispD (Psyc_1634), UniProt Q4FR76, EC 2.7.7.60
  2-C-methyl-D-erythritol 4-phosphate + CTP + H(+) = 4-CDP-2-C-methyl-D-erythritol + diphosphate [RHEA:13429]
  Function: Catalyzes the formation of 4-diphosphocytidyl-2-C-methyl-D-erythritol from CTP and 2-C-methyl-D-erythritol 4-phosphate (MEP).
  Evidence for the pathway: by sequence model
Step 3 of 6: 4-diphosphocytidyl-2-C-methyl-D-erythritol kinase, gene ispE (Psyc_0173), UniProt Q4FVB2, EC 2.7.1.148
  4-CDP-2-C-methyl-D-erythritol + ATP = 4-CDP-2-C-methyl-D-erythritol 2-phosphate + ADP + H(+) [RHEA:18437]
  Evidence for the pathway: by sequence model
Step 4 of 6: 2-C-methyl-D-erythritol 2,4-cyclodiphosphate synthase, gene ispF (Psyc_1243), UniProt Q4FSB5, EC 4.6.1.12
  4-CDP-2-C-methyl-D-erythritol 2-phosphate = 2-C-methyl-D-erythritol 2,4-cyclic diphosphate + CMP [RHEA:23864]
  Cofactors: a divalent metal cation
  Function: Involved in the biosynthesis of isopentenyl diphosphate (IPP) and dimethylallyl diphosphate (DMAPP), two major building blocks of isoprenoid compounds. Catalyzes the conversion of 4-diphosphocytidyl-2-C-methyl-D-erythritol 2-phosphate (CDP-ME2P) to 2-C-methyl-D-erythritol 2,4-cyclodiphosphate (ME-CPP) with a corresponding release of cytidine 5-monophosphate (CMP).
  Evidence for the pathway: by sequence model
Step 5 of 6: 4-hydroxy-3-methylbut-2-en-1-yl diphosphate synthase (flavodoxin), gene ispG (Psyc_0682), UniProt Q4FTW7, EC 1.17.7.3
  (2E)-4-hydroxy-3-methylbut-2-enyl diphosphate + oxidized [flavodoxin] + H2O + 2 H(+) = 2-C-methyl-D-erythritol 2,4-cyclic diphosphate + reduced [flavodoxin] [RHEA:43604]
  Cofactors: [4Fe-4S] cluster
  Function: Converts 2C-methyl-D-erythritol 2,4-cyclodiphosphate (ME-2,4cPP) into 1-hydroxy-2-methyl-2-(E)-butenyl 4-diphosphate.
  Evidence for the pathway: by sequence model
Step 6 of 6: 4-hydroxy-3-methylbut-2-enyl diphosphate reductase, gene ispH (Psyc_1722), UniProt Q4FQY8, EC 1.17.7.4
  isopentenyl diphosphate + 2 oxidized [2Fe-2S]-[ferredoxin] + H2O = (2E)-4-hydroxy-3-methylbut-2-enyl diphosphate + 2 reduced [2Fe-2S]-[ferredoxin] + 2 H(+) [RHEA:24488]
  dimethylallyl diphosphate + 2 oxidized [2Fe-2S]-[ferredoxin] + H2O = (2E)-4-hydroxy-3-methylbut-2-enyl diphosphate + 2 reduced [2Fe-2S]-[ferredoxin] + 2 H(+) [RHEA:24825]
  Cofactors: [4Fe-4S] cluster
  Evidence for the pathway: by sequence model

Pathway: isopentenyl diphosphate biosynthesis via DXP pathway (isoprenoid biosynthesis) in Psychrobacter arcticus (strain DSM 17307 / VKM B-2377 / 273-4).
